Ascidian natural product eusynstyelamide B is a novel topoisomerase II poison that induces DNA damage and growth arrest in prostate and breast cancer cells
The ascidian natural product eusynstyelamide B is a novel topoisomerase II poison that induces DNA damage and growth arrest in prostate and breast cancer cells. Michelle S. Liberio, et al. Oncotarget. 2015 Dec 22;6(41):43944-43963. PMC4791278, Figure 3

(A) Venn diagram of differentially expressed genes of LNCaP cells treated with 5.0 μM EB for 24 h. (B) Ingenuity pathway analysis of G2/M DNA damage checkpoint regulation. EB caused up-regulation of 2751 genes and down-regulation of 1743 genes. The canonical pathway of G2/M DNA damage checkpoint regulation was overlaid with the microarray analysis-derived gene expression changes of LNCaP cells treated with 5.0 μM EB for 24 h. Genes in red were up-regulated and genes in green were down-regulated by the indicated values (fold change) relative to vehicle control (DMSO).

Automatic matches of the figure's words to Homo sapiens gene names (unchecked): ATM, MDM4, BRCA1, CKS2
